MNXR169527: N-terminal methionine N(alpha)-acetyltransferase NatE

Reaction: N-terminal L-methionyl-L-alanyl-[protein] (MNXM1090539) + acetyl-CoA (MNXM1104266) = N-terminal N(alpha)-acetyl-L-methionyl-L-alanyl-[protein] (MNXM1090540) + CoA (MNXM727276)
Not balanced or not checked.
Compounds:
- N-terminal L-methionyl-L-alanyl-[protein] (MNXM1090539; rheaG:12726)
- acetyl-CoA (MNXM1104266; chebi:57288), C23H34N7O17P3S, charge -4, SMILES CC(=O)SCCNC(=O)CCNC(=O)[C@H](O)C(C)(C)COP(=O)([O-])OP(=O)([O-])OC[C@H]1O[C@@H](N2C=NC3=C2N=CN=C3N)[C@H](O)[C@@H]1OP(=O)([O-])[O-]
- N-terminal N(alpha)-acetyl-L-methionyl-L-alanyl-[protein] (MNXM1090540; rheaG:12727)
- CoA (MNXM727276; chebi:57287), C21H32N7O16P3S, charge -4, SMILES CC(C)(COP(=O)([O-])OP(=O)([O-])OC[C@H]1O[C@@H](N2C=NC3=C2N=CN=C3N)[C@H](O)[C@@H]1OP(=O)([O-])[O-])[C@@H](O)C(=O)NCCC(=O)NCCS
EC numbers: 2.3.1.258 (N-terminal methionine N(alpha)-acetyltransferase NatE)

The same reaction in each source database:
- Rhea 50564: N-terminal L-methionyl-L-alanyl-[protein] + acetyl-CoA = N-terminal N(alpha)-acetyl-L-methionyl-L-alanyl-[protein] + CoA + H(+)
